MNXR153384: S-Adenosyl-L-methionine:DNA (cytosine-5-)-methyltransferase

Reaction: S-adenosyl-L-homocysteine + DNA 5-methylcytosine = S-adenosyl-L-methionine + DNA cytosine
Not balanced or not checked.
Compounds:
- S-adenosyl-L-homocysteine (MNXM1102167; chebi:57856), C14H20N6O5S, charge 0, SMILES NC1=NC=NC2=C1N=CN2[C@@H]1O[C@H](CSCC[C@H]([NH3+])C(=O)[O-])[C@@H](O)[C@H]1O
- DNA 5-methylcytosine (MNXM729220; biggM:dna5mtc), C20H32N3O17P3*2, charge 0, SMILES [*][C@H]1C[C@H](OP(=O)(O)OC[C@H]2O[C@@H](N3C=C(C)C(N)=NC3=O)C[C@@H]2OP(=O)(O)OC[C@H]2O[C@@H]([*])C[C@@H]2O)[C@@H](COP(=O)(O)O)O1
- S-adenosyl-L-methionine (MNXM1363767; chebi:59789), C15H23N6O5S, charge 1, SMILES C[S+](CC[C@H]([NH3+])C(=O)[O-])C[C@H]1O[C@@H](N2C=NC3=C2N=CN=C3N)[C@H](O)[C@@H]1O
- DNA cytosine (MNXM726893; seedM:cpd11763)
EC numbers: 2.1.1.37 (DNA (cytosine-5-)-methyltransferase)

The same reaction in each source database:
- ModelSEED rxn06799 (S-Adenosyl-L-methionine:DNA (cytosine-5-)-methyltransferase; DNA (cytosine-5-)-methyltransferase; R04858): S-Adenosyl-L-methionine + DNA cytosine = S-Adenosyl-homocysteine + H+ + DNA 5-methylcytosine
- ModelSEED rxn35283 (DNA (cytosine-5-)-methyltransferase; R_DMT; S-Adenosyl-L-methionine:DNA (cytosine-5-)-methyltransferase): S-Adenosyl-L-methionine + DNA cytosine = S-Adenosyl-homocysteine + H+ + DNA 5-methylcytosine
